# ubiquitin carboxyl-terminal hydrolase MINDY-3/4
KEGG ortholog K22647
Symbol: MINDY3_4
EC: 3.4.19.12

## Functional classification
KEGG Orthology (KO) > Brite Hierarchies > Protein families: genetic information processing > Ubiquitin system
Enzymes > 3. Hydrolases > 3.4  Acting on peptide bonds (peptidases) > 3.4.19  Omega peptidases > 3.4.19.12  ubiquitinyl hydrolase 1
Ubiquitin system > Deubiquitinating enzyme (DUB) > Ubiquitin-specific proteases (UBPs) > MINDY

## Genes in model organisms
Homo sapiens (human): MINDY4B, MINDY3, MINDY4
Mus musculus (house mouse): Mindy4, Mindy3
Drosophila melanogaster (fruit fly): CG7332
Arabidopsis thaliana (thale cress): AT1G43690
Rattus norvegicus (rat): Mindy4b, Mindy3, Mindy4
Danio rerio (zebrafish): mindy4, mindy4b, mindy3
Oryza sativa japonica (Japanese rice): 4335833

## Cross-references
GO: 0016807 0036459 1990380

## References
Abdul Rehman SA et al. MINDY-1 Is a Member of an Evolutionarily Conserved and Structurally Distinct New Family of Deubiquitinating Enzymes. Mol Cell 63:146-55 (2016) doi:10.1016/j.molcel.2016.05.009
